Kinetic measurements of one enzymatic reaction
Rattus norvegicus: protein-S-isoprenylcysteine O-methyltransferase (EC 2.1.1.100).
  forward direction; pH 7.6, 37 °C; concentration(unknown compound) 2.1 mg/ml, concentration(S-Adenosyl-L-methionine) 1e-05 M, concentration(S-Tridecyl-Leu-Ala-Arg-Tyr-Lys-Cys) 0 to 0.00011 M, Km(S-Tridecyl-Leu-Ala-Arg-Tyr-Lys-Cys) 0.00064 M, Vmax 4.233e-10 mol s^-1 g^-1
Also curated for: Rattus norvegicus EC 2.1.1.100 protein-S-isoprenylcysteine O-methyltransferase (PMID 2398053).

Reaction: S-Adenosyl-L-methionine + S-Tridecyl-Leu-Ala-Arg-Tyr-Lys-Cys <-> S-Adenosyl-L-homocysteine + S-Tridecyl-Leu-Ala-Arg-Tyr-Lys-Cys methyl ester (SABIO-RK)
MetaNetX Reaction: MNXR131136